Reaction: 3 H2O + 7,8-Dihydroneopterin 3'-triphosphate <-> 3 Phosphate + 7,8-Dihydroneopterin (SABIO-RK)